Type: synthetic organic

Targets:
- discoidin domain receptor tyrosine kinase 1 [DDR1] (inhibitor, inhibition, selective; pIC50 8.2; human; PMID 23521020)
- discoidin domain receptor tyrosine kinase 2 [DDR2] (inhibitor, inhibition; pIC50 7.0; human; PMID 23521020)

Ligand: DDR1 inhibitor 7rh